MNXR159242: 2-lysophosphatidylcholine O-acyl transferase (20:5(5Z,8Z,11Z,14Z,17Z)/18:3(9Z,12Z,15Z))

Reaction: 1-20:5(5Z,8Z,11Z,14Z,17Z)-2-lysophosphatidylcholine (MNXM1091654) + (9Z,12Z,15Z)-octadecatrienoyl-CoA (MNXM1104785) = Phosphatidylcholine(20:5(5Z,8Z,11Z,14Z,17Z)/18:3(9Z,12Z,15Z)) (MNXM1093800) + CoA (MNXM727276)
Not balanced or not checked.

The same reaction in each source database:
- BiGG LPCAT_EPA_ALNA_sn2_c (2-lysophosphatidylcholine O-acyl transferase (20:5(5Z,8Z,11Z,14Z,17Z)/18:3(9Z,12Z,15Z))): Coenzyme A + Phosphatidylcholine(20:5(5Z,8Z,11Z,14Z,17Z)/18:3(9Z,12Z,15Z)) = Alpha-Linolenoyl-CoA + 1-20:5(5Z,8Z,11Z,14Z,17Z)-2-lysophosphatidylcholine
